LAPTM4A (lysosomal protein transmembrane 4 alpha)
Signalling relations curated in SPIKE. Organism: Homo sapiens.

- Interacts with: TUBB (Y2H) [PMID 16169070]; TUBB3 (IP) [PMID 16169070]; TUBB4A (Y2H) [PMID 17145710]